p21-activated kinase 1
KEGG ortholog K04409
Symbol: PAK1
EC: 2.7.11.1

Pathways:
  MAPK signaling pathway (map04010)
  MAPK signaling pathway - yeast (map04011)
  ErbB signaling pathway (map04012)
  Ras signaling pathway (map04014)
  cAMP signaling pathway (map04024)
  Chemokine signaling pathway (map04062)
  Axon guidance (map04360)
  Hippo signaling pathway - multiple species (map04392)
  Focal adhesion (map04510)
  IgSF CAM signaling (map04517)
  C-type lectin receptor signaling pathway (map04625)
  Natural killer cell mediated cytotoxicity (map04650)
  T cell receptor signaling pathway (map04660)
  Fc gamma R-mediated phagocytosis (map04666)
  Regulation of actin cytoskeleton (map04810)
  Epithelial cell signaling in Helicobacter pylori infection (map05120)
  Pathogenic Escherichia coli infection (map05130)
  Salmonella infection (map05132)
  Human immunodeficiency virus 1 infection (map05170)
  Proteoglycans in cancer (map05205)
  Renal cell carcinoma (map05211)

Diseases:
  Syndromic intellectual developmental disorder (H02463)

Functional classification:
  KEGG Orthology (KO) > Brite Hierarchies > Protein families: metabolism > Protein kinases
  KEGG Orthology (KO) > Brite Hierarchies > Protein families: genetic information processing > Membrane trafficking
  KEGG Orthology (KO) > Brite Hierarchies > Protein families: genetic information processing > Chromosome and associated proteins
  Enzymes > 2. Transferases > 2.7  Transferring phosphorus-containing groups > 2.7.11  Protein-serine/threonine kinases > 2.7.11.1  non-specific serine/threonine protein kinase
  Protein kinases > Serine/threonine kinases: STE group > STE20 family
  Membrane trafficking > Exocytosis > Calcium ion-dependent exocytosis > Kinases and associated proteins
  Membrane trafficking > Endocytosis > Macropinocytosis > Kinases
  Chromosome and associated proteins > Eukaryotic type > Sister chromatid separation proteins > Aurora kinases > Regulators of Aurora kinases

Genes in model organisms:
  Homo sapiens (human): PAK1
  Mus musculus (house mouse): Pak1
  Drosophila melanogaster (fruit fly): Pak, Pak3
  Caenorhabditis elegans (nematode): pak-1, max-2
  Saccharomyces cerevisiae (budding yeast): STE20
  Rattus norvegicus (rat): Pak1
  Danio rerio (zebrafish): pak1
  Schizosaccharomyces pombe (fission yeast): shk1

Cross-references:
  COG: COG0515

References:
  Brown JL et al. Human Ste20 homologue hPAK1 links GTPases to the JNK MAP kinase pathway. Curr Biol 6:598-605 (1996) PMID:8805275
  Zhao ZS et al. The GIT-associated kinase PAK targets to the centrosome and regulates Aurora-A. Mol Cell 20:237-49 (2005) doi:10.1016/j.molcel.2005.08.035
  Leberer E et al. The protein kinase homologue Ste20p is required to link the yeast pheromone response G-protein beta gamma subunits to downstream signalling components. EMBO J 11:4815-24 (1992) PMID:1464311
